Pathway: UMP biosynthesis via de novo pathway
Organism: Desulfotalea psychrophila (strain LSv54 / DSM 12343)

Class: Pyrimidine metabolism

Sub-pathway: (S)-dihydroorotate from bicarbonate
Step 2 of 3: Aspartate carbamoyltransferase catalytic subunit, gene pyrB (DP0106), UniProt Q6AS40, EC 2.1.3.2
  carbamoyl phosphate + L-aspartate = N-carbamoyl-L-aspartate + phosphate + H(+) [RHEA:20013]
  Evidence for the pathway: by sequence model
Step 3 of 3: Dihydroorotase, gene pyrC (DP0105), UniProt Q6AS41, EC 3.5.2.3
  (S)-dihydroorotate + H2O = N-carbamoyl-L-aspartate + H(+) [RHEA:24296]
  Cofactors: Zn(2+)
  Evidence for the pathway: by sequence model
